A biochemical reaction

Equation
Testosterone + [Reduced NADPH---hemoprotein reductase] + Oxygen <=> 7alpha-Hydroxytestosterone + [Oxidized NADPH---hemoprotein reductase] + H2O

Compounds
  H2O (C00001, H2O)
  Oxygen (C00007, O2)
  Testosterone (C00535, C19H28O2)
  [Reduced NADPH---hemoprotein reductase] (C03024)
  [Oxidized NADPH---hemoprotein reductase] (C03161)
  7alpha-Hydroxytestosterone (C05291, C19H28O3)

Substrate-product pairs
  Testosterone / 7alpha-Hydroxytestosterone (RC00661)

Pathways
  Steroid hormone biosynthesis (map00140)

This reaction is testosterone,NADPH---hemoprotein reductase:oxygen oxidoreductase (7alpha-hydroxylating).
KEGG reaction R02503

Enzymes
  unspecific monooxygenase (EC 1.14.14.1)
